Organism: Homo sapiens

Regulation collected from pathway and interaction resources:
Signalling regulators without a cited paper, each inhibits [this gene product]: ID1, MIR17HG [KEGG]
E2F4 (Transcription factor E2F4) regulates transcription of [this gene product] [HTRIdb; PMID 17531812]
FOXP3 (Forkhead box protein P3) regulates transcription of [this gene product] [HTRIdb; PMID 20554955]
Binding partners, no direction known: APP [HINT, InnateDB; PMID 21244100, 21832049]; DTNB [HuRI, IntAct; PMID 25416956, 31515488]; TP53 [KEGG]

Intercellular roles and location: intracellular

Target: SPZ1
Identifier: Q9BXG8
Protein name: Spermatogenic leucine zipper protein 1